Mechanistic link between glycolysis-driven metabolic reprogramming and immune suppression in PET-positive HCC
Fluorine-18 Fluorodeoxyglucose Positron Emission Tomography: A Potential Imaging Biomarker for Predicting Response to Combination Immunotherapy in Hepatocellular Carcinoma. Masatoshi Kudo, et al. Liver Cancer. 2025 Oct;14(5). PMC12536241, F1

Mechanistic link between glycolysis-driven metabolic reprogramming and immune suppression in PET-positive HCC. Enhanced glycolytic activity in HCC leads to overexpression of GLUTs and increased glucose uptake, which is detected as high 18F-FDG uptake on PET/CT. Inside cancer cells, glucose is rapidly metabolized through glycolysis (the Warburg effect), resulting in the accumulation of lactate and decreased G6Pase activity. The buildup of lactate and acidification of the tumor microenvironment suppresses effector immune cell function (such as CD8+ T cells) and promotes the recruitment and activation of immunosuppressive cells, including Tregs, MDSCs, and TAMs. Tumor cells undergoing aerobic glycolysis produce excess lactate, which accumulates in the tumor microenvironment. Lactate is taken up by TAMs and Tregs via monocarboxylate transporters (MCT1 and MCT4), leading to HIF-1α stabilization and the subsequent induction of Arg1 and VEGF expression in TAMs. This promotes M2 polarization, angiogenesis, and suppression of antitumor immunity. In contrast, MDSCs sense extracellular lactate through GPR81 signaling, which activates the mTOR/HIF-1α/STAT3 pathway, enhancing their immunosuppressive function. These lactate-driven mechanisms contribute to an immune-exhausted tumor microenvironment, characterized by abundant suppressive immune cells and impaired cytotoxic T-cell activity. Potential therapeutic strategies include MCT inhibition (targeting TAMs and Tregs) and HIF-1α blockade (targeting TAMs and MDSCs). This metabolic-immune interplay creates an immunosuppressive TIME, contributing to immune evasion and resistance to PD-1/L1 monotherapy in PET-positive, glycolysis-driven HCC. Nevertheless, combination strategies involving PD-1 blockade with agents targeting immunosuppressive components of the tumor microenvironment, such as anti-VEGF therapies (e.g., bevacizumab, LEN) or anti-CTLA-4 antibodies, may demonstrate efficacy in a subset of PET-positive, glycolysis-driven HCCs. 18F-FDG, fluorine-18 fluorodeoxyglucose; Arg1, arginase 1; CD8+ T cells, cluster of differentiation 8 positive T cells; G6Pase, glucose-6-phosphatase; GLUTs, glucose transporters; GPR81, G protein-coupled receptor 81; HCC, hepatocellular carcinoma; HIF-1α, hypoxia-inducible factor-1 alpha; MCT1, monocarboxylate transporter 1; MCT4, monocarboxylate transporter 4; MDSCs, myeloid-derived suppressor cells; mTOR, mammalian target of rapamycin; PET/CT, positron emission tomography/computed tomography; STAT3, signal transducer and activator of transcription 3; TAMs, tumor-associated macrophages; Tregs, regulatory T cells; TIME, tumor immune microenvironment; VEGF, vascular endothelial growth factor

Automatic matches of the figure's words to Homo sapiens gene names (unchecked): MTOR, S100A8, HIF1A, TAM, ARG1
